A KEGG ortholog group

[Functional classification]
* KEGG Orthology (KO) > Not Included in Pathway or Brite > Unclassified: genetic information processing > Viral proteins

Name of this ortholog: Clostridium phage DNA polymerase
KEGG ortholog K26643
Symbol: pol
